CDH13
Organism: Homo sapiens
Protein name: Cadherin-13

Ligands in cell-cell communication lists:
1. ADIPOQ (Adiponectin): listed by ConnectomeDB2025, NicheNet v1; inferred from the human pair; predicted; PMID 15210937